Reaction class: C1y-C2b:C1y-*:C1a+C2x-C1a+C2b; C1y-C2b:C1y-*:C1x+C1y-C1b+C2b; C1y-C2b:C1y-*:C1x+C2x-C1b+C2b; C1y-C2b:C1y-*:C1y+C8y-C2b+C8y
KEGG reaction class RC02695 (atom-type changes at the reaction centre, the different atoms and the matched atoms)

Substrate-product pairs:
  Prosolanapyrone III / (-)-Solanapyrone A

Reactions:
  Prosolanapyrone III <=> (-)-Solanapyrone A (R09918)
